# ZBED6 (zinc finger BED-type containing 6)

Organism: Homo sapiens
Source: CollecTRI
Content: signed transcription factor to target gene interactions collected from curated and text-mined resources

Targets with no sign in the literature, counted as activated by default (3):
- IGF2 (insulin like growth factor 2): ExTRI, GEREDB; PMID 20016685
- INS (insulin): ExTRI; PMID 24043816
- ZC3H11A (zinc finger CCCH-type containing 11A): ExTRI; PMID 24043816
